MNXR184212: reaction in the MetaNetX namespace

Reaction: 2 CO2 + Heme + 4 H2O = 2 H(+) + Fe-coproporphyrin III + 2 H2O2
Mass and charge balanced.
Compounds:
- CO2 (MNXM13; chebi:16526), CO2, charge 0, SMILES O=C=O
- Heme (MNXM78362; seedM:cpd00028), C34H30FeN4O4, charge -2, SMILES C=CC1=C(C)C2=N/C1=C\C1=C(C)C(CCC(=O)[O-])=C3/C=C4\N=C(/C=C5/C(C)=C(C=C)/C(=C/2)N5[Fe]N13)C(C)=C4CCC(=O)[O-]
- H2O (WATER; mnx:WATER), H2O, charge 0, SMILES [H]O[H]
- H(+) (MNXM1; mnx:PROTON), H, charge 1, SMILES [H+]
- Fe-coproporphyrin III (MNXM53152; chebi:68438), C36H32FeN4O8, charge -4, SMILES CC1=C(CCC(=O)[O-])C2=CC3=[N+]4C(=CC5=C(C)C(CCC(=O)[O-])=C6C=C7C(C)=C(CCC(=O)[O-])C8=[N+]7[Fe-2]4(N2C1=C8)N56)C(C)=C3CCC(=O)[O-]
- H2O2 (MNXM732620; chebi:16240), H2O2, charge 0, SMILES [H]OO[H]
EC numbers: 1.3.98.M4

The same reaction in each source database:
- ModelSEED rxn41718: 2 H2O2 + 2 H+ + Fe-coproporphyrin III = 4 H2O + 2 CO2 + Heme
